Organism: Streptococcus pyogenes serotype M6 (strain ATCC BAA-946 / MGAS10394)

Member: Bifunctional protein GlmU, gene glmU (M6_Spy0386), UniProt Q5XDJ2, EC 2.7.7.23, 2.3.1.157
  alpha-D-glucosamine 1-phosphate + acetyl-CoA = N-acetyl-alpha-D-glucosamine 1-phosphate + CoA + H(+) [RHEA:13725]
  N-acetyl-alpha-D-glucosamine 1-phosphate + UTP + H(+) = UDP-N-acetyl-alpha-D-glucosamine + diphosphate [RHEA:13509]
  Cofactors: Mg(2+)
  Location: Cytoplasm
  Evidence for the pathway: by sequence model

Pathway: LPS lipid A biosynthesis (bacterial outer membrane biogenesis) in Streptococcus pyogenes serotype M6 (strain ATCC BAA-946 / MGAS10394).
